# cell death-inducing p53-target protein 1
KEGG ortholog K29039
Symbol: CDIP1

Genes in model organisms
Homo sapiens (human): CDIP1
Rattus norvegicus (rat): Cdip1
